Protoheme biosynthesis in Photobacterium profundum (strain SS9)

Class: Porphyrin-containing compound metabolism

Sub-pathway: protoheme from protoporphyrin-IX
Step 1 of 1: Ferrochelatase, gene hemH (PBPRA1025), UniProt Q6LTE0, EC 4.98.1.1
  heme b + 2 H(+) = protoporphyrin IX + Fe(2+) [RHEA:22584]
  Location: Cytoplasm
  Function: Catalyzes the ferrous insertion into protoporphyrin IX.
  Evidence for the pathway: by sequence model
